Reaction: O-mannose core M3 + ATP <=> Phospho-core M3 + ADP
KEGG reaction R12293

[Equation]
O-mannose core M3 + ATP <=> Phospho-core M3 + ADP

[Compounds]
ATP (C00002, C10H16N5O13P3)

[Pathways]
Mannose type O-glycan biosynthesis (map00515)
Metabolic pathways (map01100)

[Modules]
O-glycan biosynthesis, mannose type (core M3) (M00872)

[Enzymes]
glycoprotein-mannosyl O6-kinase (EC 2.7.1.183)

[Orthologs]
glycoprotein-mannosyl O6-kinase (SGK196, K17547): human POMK

[Cross-references]
RHEA: 52607 52619
